Curated chemical-gene interactions, Comparative Toxicogenomics Database
Organism: Mus musculus

Effects on cell and tissue processes:
- the compound inhibits the reaction [[Lipopolysaccharides co-treated with IFNG protein] results in increased macrophage activation], in Synovial Membrane, Macrophages (PMID 36988325)

Compound: sulphoraphene (MeSH C473643)
